Complex: Oligosaccharyltransferase complex A
Organism: Mus musculus
Complex Portal accession: CPX-5821
Also called: OST-A complex; STT3A Oligosaccharyltransferase complex; STT3A complex

Oligosaccharyl transferase (OST) complex that catalyzes the initial transfer of a defined glycan (Glc3Man9GlcNAc2 in eukaryotes) from the lipid carrier dolichol-pyrophosphate to an asparagine residue within an Asn-X-Ser/Thr consensus motif in nascent polypeptide chains, the first step in protein N-glycosylation. N-glycosylation occurs cotranslationally and the complex associates with the Sec61 complex at the channel-forming translocon complex that mediates protein translocation across the endoplasmic reticulum (ER).

Gene Ontology: oligosaccharyltransferase complex (GO:0008250); oligosaccharyl transferase activity (GO:0004576); endoplasmic reticulum membrane (GO:0005789)

Components:
1. Ddost (Dolichyl-diphosphooligosaccharide--protein glycosyltransferase 48 kDa subunit, UniProt O54734), 1 copy
2. Stt3a (Dolichyl-diphosphooligosaccharide--protein glycosyltransferase subunit STT3A, UniProt P46978), 1 copy
3. Tmem258 (Dolichyl-diphosphooligosaccharide--protein glycosyltransferase subunit TMEM258, UniProt P61166), 1 copy
4. Dad1 (Dolichyl-diphosphooligosaccharide--protein glycosyltransferase subunit DAD1, UniProt P61804), 1 copy
5. Krtcap2 (Dolichyl-diphosphooligosaccharide--protein glycosyltransferase subunit KCP2, UniProt Q5RL79)
6. Ostc (Oligosaccharyltransferase complex subunit OSTC, UniProt Q78XF5), 1 copy
7. Rpn1 (Dolichyl-diphosphooligosaccharide--protein glycosyltransferase subunit 1, UniProt Q91YQ5), 1 copy
8. Ost4 (Dolichyl-diphosphooligosaccharide--protein glycosyltransferase subunit 4, UniProt Q99LX8), 1 copy
9. Rpn2 (Dolichyl-diphosphooligosaccharide--protein glycosyltransferase subunit 2, UniProt Q9DBG6), 1 copy

EC: 2.4.99.18
Rhea reactions: RHEA:22980
Evidence: biological system reconstruction evidence based on inference from background scientific knowledge used in manual assertion (ECO:0005547)
References: PMID 32316603, PMID 31831667, PMID 27085638